Candidate Homo sapiens genes, from OCR of the figure and alias matching: SIRT3, STAT3, ATG12

Caption: Mutant SOD aggregates inhibition ETC signaling and autophagy via ERK/STAT3 signaling and Atg12 suppression, respectively. Autophagy suppression leads to neuronal cell death. ETC Electron transport chain, ERK Extracellular signal-regulated kinase, STAT3 signal transducer and activator of transcription,- Atg12 Autophagy related gene 12, TPSO Translocator protein. Double-sided orange rectangle represents a molecular pathway within a cell; black arrow represents signal propagation; red flat arrow represents inhibition of signal propagation; small dark blue rectangle represents a protein or enzyme; small pink rectangle represents mutated protein/enzyme; and, purple lozenge represents mRNA
Paper: A molecular systems architecture of neuromuscular junction in amyotrophic lateral sclerosis. V. A. Shiva Ayyadurai, et al. NPJ Syst Biol Appl. 2025;11(NA). PMC11914587, F14
Pathway figure: Mitophagy in neurons
